Biogenesis and Composition of Exosomes
Cargo-driven extracellular vesicles as pharmaceutical nanocarriers: A pharmaceutics-oriented comparison of animal exosomes and plant-derived exosome-like nanoparticles. Hongfeng Xu, et al. Int J Pharm X. 2026 Jun;11(NA). PMC13087583, F2

Biogenesis and Composition of Exosomes. Exosomes are formed through a highly regulated endocytic pathway. Cells internalize extracellular substances via endocytosis, generating early endosomes that subsequently mature into multivesicular bodies (MVBs) through the inward budding of their membrane. These MVBs encapsulate specific cargo such as proteins, nucleic acids, and lipids into intraluminal vesicles (ILVs). Upon fusion of MVBs with the plasma membrane, ILVs are released into the extracellular space as exosomes. Exosomes carry diverse bioactive molecules—including RNAs, proteins, and lipids—and participate in intercellular communication, disease biomarker transport, and therapeutic delivery
